A KEGG ortholog group

Pathways
- PI3K-Akt signaling pathway (map04151)
- Cornified envelope formation (map04382)
- Focal adhesion (map04510)
- ECM-receptor interaction (map04512)
- Integrin signaling (map04518)
- Toxoplasmosis (map05145)
- Amoebiasis (map05146)
- Human papillomavirus infection (map05165)
- Pathways in cancer (map05200)
- Small cell lung cancer (map05222)

Diseases
- Epidermolysis bullosa, junctional (H00586)
- Laryngo onycho cutaneous syndrome (H00813)
- Nephrotic syndrome (H01657)
- Bent bone dysplasia syndrome (H02629)

This ortholog is laminin, alpha 3/5.
KEGG ortholog K06240
Symbol: LAMA3_5

Genes in model organisms
- Homo sapiens (human): LAMA3, LAMA5
- Mus musculus (house mouse): Lama3, Lama5
- Drosophila melanogaster (fruit fly): LanA
- Caenorhabditis elegans (nematode): epi-1
- Rattus norvegicus (rat): Lama5, Lama3
- Danio rerio (zebrafish): lama5, si:ch211-241e1.3

References
- McLean WH et al. An unusual N-terminal deletion of the laminin alpha3a isoform leads to the chronic granulation tissue disorder laryngo-onycho-cutaneous syndrome. Hum Mol Genet 12:2395-409 (2003) doi:10.1093/hmg/ddg234
- Miner JH and Yurchenco PD. Laminin functions in tissue morphogenesis. Annu Rev Cell Dev Biol 20:255-84 (2004) doi:10.1146/annurev.cellbio.20.010403.094555
